Tubulin polyglutamylase complex subunits
Organism: Homo sapiens
Source: HGNC, mainclass

Members (5):
- LRRC49, NICN1, TPGS1, TPGS2, TTLL1